NLRP3 Inflammasome in Vascular Disease: A Recurrent Villain to Combat Pharmacologically
NLRP3 Inflammasome in Vascular Disease: A Recurrent Villain to Combat Pharmacologically. Ainara González-Moro, et al. Antioxidants (Basel). 2022 Feb;11(2):269. PMC8868353, F3

Pharmacological interventions against NLRP3 inflammasome. Graphical representation depicting the simplified mechanism of action of the most representative investigated drugs that target the NLRP3 inflammasome machinery. The drugs were classified into three groups depending upon which of the phases of the chronological pathway for NLRP3 inflammasome activation they exert their inhibitory action, namely, phase I or priming, NLRP3 protein oligomerization, and phase II or activation. At the bottom of the image, a table summarizes the current state of development of the different molecules and drugs, according to the literature. Created with BioRender.com. accessed date (20 January 2022).
